Organism: Arabidopsis thaliana
Source: AraCyc PMN 17

Steps:
1. all holo-acyl carrier proteins + H2O => 4'-phosphopantetheine + all apo-acyl carrier proteins + H+ (EC 3.1.4.14)
   no enzyme is linked to this step in the database
   follows step 2
2. all apo-acyl carrier proteins + coenzyme A => adenosine 3',5'-bisphosphate + all holo-acyl carrier proteins + H+ (EC 2.7.8.7)
   enzyme: holo-[acyl-carrier-protein] synthase, encoded by AT2G02770, AT1G55865, AT4G00930, AT4G00580, AT4G00920, AT2G02765, AT2G01800, AT5G37190, AT1G30060, AT3G11470

Genes (10): AT2G02770, AT1G55865, CIP4.1, AT4G00580, AT4G00920, AT2G02765, AT2G01800, CIP4, AT1G30060, AT3G11470

The pathway described above is: acyl carrier protein metabolism

Identifier: PWY-6012
Pathway class: Protein Modification
References: PMID 16107329

Summary:
Supporting evidence for this pathway in Arabidopsis thaliana col: This pathway is on the list of Ubiquitous Plant Pathways (UPP) that was generated for the COMET project, which includes pathways that are thought to be present in all or most land plants. All UPP pathways are automatically imported into databases regardless of Pathologic predictions. Summary from MetaCyc: All polyketide synthases, fatty-acid synthases and non-ribosomal peptide synthases require post-translational modification of their constituent acyl-carrier-protein (ACP) domains to become catalytically active. The inactive apo-proteins are converted into their active holo-forms by transfer of the 4'-phosphopantetheine moiety of coenzyme A to the side chain hydroxy group of a conserved serine residue in each ACP domain. The activation is catalyzed by EC 2.7.8.7 Found only in some bacteria, a dedicated enzyme, EC 3.1.4.14, catalyzes the removal of the 4-phosphopantetheinyl moiety from holo-ACP. The enzyme from Escherichia coli has been characterized, and found not to be essential for growth. Its physiological role is still unknown [PMID 16107329].
